Computational model of the cAMP-mediated sensory response and calcium-dependent adaptation in vertebrate olfactory receptor neurons (CellML model, repository ModelEngineering/ExplorerSB)

Publication: PMID 16027364

This model runs in both OpenCell and COR and the units are consistent. The model recreates results from a sinlge pulse experiment suitable for adaptation and oscillatory behavior. Modification of the stimulus and addition of IX, an intermediate Ca2+ generated substance can be made to fulfill different simulations.
Abstract: We develop a mechanistic mathematical model of the G-protein coupled signaling pathway responsible for generating current responses in frog olfactory receptor neurons. The model incorporates descriptions of ligand-receptor interaction, intracellular transduction events involving the second messenger cAMP, effector ion-channel activity, and calcium-mediated feedback steps. We parameterized the model with respect to suction pipette current recordings from single cells stimulated with multiple odor concentrations. The proposed model accurately predicts the receptor-current response of the neuron to brief and prolonged odorant exposure and is able to produce the adaptation observed under repeated or sustained stimulation.
model diagram Schematic diagram of the Dougherty et al model.
The complete original paper reference is cited below:
Computational model of the cAMP-mediated sensory response and calcium-dependent adaptation in vertebrate olfactory receptor neurons, Daniel P. Dougherty, Geraldine A. Wright, Alice C. Yew, 2005, Proceeding of the National Academy of Sciences , 102, 10415- 10420. PubMed ID: 16027364

Component parameters
  values: cap = 0.004 nanofarad, cc1lin = 0.88 per second, cc_2 = 26 per second, ck1lin = 13 per second, ck_2 = 0.9 per second, clmax = 1 nanosiemens, cnmax = 1 nanosiemens, cx1lin = 1 per second, cx2 = 13 per second, ef = 2 per second, gl = 6 nanosiemens, hmc_1 = 2 uM, hmc_2 = 3 uM, inf = 1.9 uM per picocoulomb, inhmax = 5, k_1 = 0.06 per uM per second, k_2 = 20 per second, kI = 0.7 uM, kinh = 2 uM, kinhcng = 1 uM, n_1 = 2, n_2 = 2, nI = 2, ninh = 1.5, ninhcng = 1.3, pd = 20 per second, r_1 = 10 per second, r_2 = 5 per second, smax = 71 uM per second, V_Cl = -50 millivolt, V_cng = 0 millivolt, V_l = -70 millivolt, F = 96490 coulombs per mole, C_vol = 1e-13 liter
  F_vol = 1e+12 / 1 * 1 / 1000 * F * C_vol
Component O_stim
  values: od = 20 uM, t_0 = 0.5 second, t_1 = 1.5 second
  H_0 = {0 if time < t_0; otherwise 1}
  H_1 = {0 if time < t_1; otherwise 1}
  O_stim = od * (H_0 - H_1)
Component bLR
  values: bLR = 0, R_tot = 1
  d(bLR)/dtime = k_1 * O_stim * (R_tot - bLR) - r_1 * bLR
Component aG
  values: aG = 0, G_tot = 1
  d(aG)/dtime = k_G * (G_tot - aG) - r_G
Component k_G
  k_G = k_2 * bLR
Component r_G
  r_G = r_2 * aG
Component cAMP
  values: cAMP = 1.35649e-88 uM
  d(cAMP)/dtime = synth - degrad
Component synth
  synth = aG * smax / (1 + (aCaMK / kinh)^ninh)
Component degrad
  degrad = pd * cAMP
Component Ca
  values: Ca = 5.09073e-12 uM
  d(Ca)/dtime = 1000 / 1 * inf * I_CNG - J_NCX - (cc_1 - cc_2 * CaCaM)
Component cc_1
  cc_1 = cc1lin * Ca
Component CaCaM
  values: CaCaM = 1.86113e-13 uM
  d(CaCaM)/dtime = cc_1 - cc_2 * CaCaM
Component aCaMK
  values: aCaMK = 6.60757e-08 uM
  d(aCaMK)/dtime = ck_1 - ck_2 * aCaMK
Component ck_1
  ck_1 = ck1lin * CaCaM
Component V
  values: V = -70 millivolt
  d(V)/dtime = 1000 / 1 * 1 / cap * (I_CNG + I_ClCa + I_NCX + I_other)
Component I_CNG
  I_CNG = cnmax * cAMP^n_1 / (cAMP^n_1 + (inhcng * hmc_1)^n_1) * 1 / 1000 * (V_cng - V)
Component inhcng
  inhcng = 1 + (inhmax - 1) * CaCaM^ninhcng / (CaCaM^ninhcng + kinhcng^ninhcng)
Component I_ClCa
  I_ClCa = clmax * Ca^n_2 / (Ca^n_2 + hmc_2^n_2) * 1 / 1000 * (V_Cl - V)
Component I_NCX
  I_NCX = 1 / 1000 * F_vol * J_NCX
Component J_NCX
  J_NCX = ef * Ca
Component I_other
  I_other = gl * 1 / 1000 * (V_l - V)